MNXR149825: acetyl-phosphate trimethylamine:thioredoxin disulfide

Reaction: trimethylamine (MNXM1094294) + acetyl phosphate (MNXM280) + trdox (MNXM729079) = glycine betaine (MNXM289) + Thioredoxin (MNXM741334) + phosphate (MNXM9)
Not balanced or not checked.
Compounds:
- trimethylamine (MNXM1094294; chebi:58389), C3H10N, charge 1, SMILES C[NH+](C)C
- acetyl phosphate (MNXM280; chebi:22191), C2H3O5P, charge -2, SMILES CC(=O)OP(=O)([O-])[O-]
- trdox (MNXM729079; seedM:cpd11420), C10H13N4O4S2*4, charge 1, SMILES [*][NH2+][C@H]1CSSC[C@@H](C([*])=O)NC(=O)[C@H]([*])NC(=O)[C@H]([*])NC1=O
- glycine betaine (MNXM289; chebi:17750), C5H11NO2, charge 0, SMILES C[N+](C)(C)CC(=O)[O-]
- Thioredoxin (MNXM741334; keggC:C00342), C10H14N4O4S2*4, charge 0, SMILES [*]N[C@@H](CS)C(=O)N[C@@H]([*])C(=O)N[C@@H]([*])C(=O)N[C@@H](CS)C([*])=O
- phosphate (MNXM9; chebi:43474), HO4P, charge -2, SMILES [H]OP(=O)([O-])[O-]
EC numbers: 1.21.4.4 (betaine reductase)

The same reaction in each source database:
- ModelSEED rxn07209 (acetyl-phosphate trimethylamine:thioredoxin disulfide; oxidoreductase(N,N,N-trimethylglycine-forming)): Acetylphosphate + (CH3)3N + trdox = Phosphate + BET + trdrd
